One subsystem of iAM_Pv461, a genome-scale metabolic model of Plasmodium vivax Sal-1: 1 reaction and 2 genes.
The model file names no subsystems; reactions are grouped by the subsystem or pathway that their identifiers have in BiGG, VMH, KEGG or MetaCyc, so a group may be only a fragment of its pathway.

- S-Adenosyl-L-methionine + DNA ⇌ S-Adenosyl-L-homocysteine + DNA 5-methylcytosine + H+ in the cytosol. DNA (cytosine-5-)-methyltransferase (EC 2.1.1.37), encoded by PVX_081670 or PVX_121995. KEGG R00380; MetaNetX MNXR97627.

Subsystem: Amino acid metabolism: Cysteine and Methionine metabolism